Data on one enzyme class from the literature (BRENDA) (part 3 of 9)
Inhibitors (-) in Homo sapiens: 3-[(3-chloro-4-hydroxyphenyl)amino]-4-(3-chlorophenyl)-1H-pyrrole-2,5-dione [Goodarzi 2009]; 3-[(3-chloro-4-hydroxyphenyl)amino]-4-(3-nitrophenyl)-1H-pyrrole-2,5-dione [Goodarzi 2009]; 3-[(3-chloro-4-hydroxyphenyl)amino]-4-(4-chlorophenyl)-1H-pyrrole-2,5-dione [Goodarzi 2009]; 3-[(3-chlorophenyl)amino]-4-(2-methoxyphenyl)-1H-pyrrole-2,5-dione [Goodarzi 2009]; 3-[(3-chlorophenyl)amino]-4-(2-nitrophenyl)-1H-pyrrole-2,5-dione [Goodarzi 2009]; 3-[(3-chlorophenyl)amino]-4-(3-methoxyphenyl)-1H-pyrrole-2,5-dione [Goodarzi 2009]; 3-[(3-chlorophenyl)amino]-4-(3-nitrophenyl)-1H-pyrrole-2,5-dione [Goodarzi 2009]; 3-[(3-chlorophenyl)amino]-4-(4-methoxyphenyl)-1H-pyrrole-2,5-dione [Goodarzi 2009]; 3-[(3-chlorophenyl)amino]-4-phenyl-1H-pyrrole-2,5-dione [Goodarzi 2009]; 3-[(3-hydroxyphenyl)amino]-4-(2-methoxyphenyl)-1H-pyrrole-2,5-dione [Goodarzi 2009]; 3-[(3-hydroxyphenyl)amino]-4-(2-nitrophenyl)-1H-pyrrole-2,5-dione [Goodarzi 2009]; 3-[(3-hydroxyphenyl)amino]-4-(3-methoxyphenyl)-1H-pyrrole-2,5-dione [Goodarzi 2009]; 3-[(3-hydroxyphenyl)amino]-4-(3-nitrophenyl)-1H-pyrrole-2,5-dione [Goodarzi 2009]; 3-[(3-hydroxyphenyl)amino]-4-(4-methoxyphenyl)-1H-pyrrole-2,5-dione [Goodarzi 2009]; 3-[(3-hydroxyphenyl)amino]-4-phenyl-1H-pyrrole-2,5-dione [Goodarzi 2009]; 3-[(4-hydroxyphenyl)amino]-4-(3-nitrophenyl)-1H-pyrrole-2,5-dione [Goodarzi 2009]; 3-[methyl(phenyl)amino]-4-(3-nitrophenyl)-1H-pyrrole-2,5-dione [Goodarzi 2009]; 3-[methyl(phenyl)amino]-4-phenyl-1H-pyrrole-2,5-dione [Goodarzi 2009]; 3-[[4-(2-chlorophenyl)-2,5-dioxo-2,5-dihydro-1H-pyrrol-3-yl]amino]benzoic acid [Goodarzi 2009]; 3-[[4-(3-chlorophenyl)-2,5-dioxo-2,5-dihydro-1H-pyrrol-3-yl]amino]benzoic acid [Goodarzi 2009]; 3-[[4-(3-methoxyphenyl)-2,5-dioxo-2,5-dihydro-1H-pyrrol-3-yl]amino]benzoic acid [Goodarzi 2009]; 3-[[4-(3-nitrophenyl)-2,5-dioxo-2,5-dihydro-1H-pyrrol-3-yl]amino]benzoic acid [Goodarzi 2009]; 3-[[4-(4-chlorophenyl)-2,5-dioxo-2,5-dihydro-1H-pyrrol-3-yl]amino]benzoic acid [Goodarzi 2009]; 3-[[4-(4-methoxyphenyl)-2,5-dioxo-2,5-dihydro-1H-pyrrol-3-yl]amino]benzoic acid [Goodarzi 2009]; 3-[[4-(methylsulfanyl)phenyl]amino]-4-(3-nitrophenyl)-1H-pyrrole-2,5-dione [Goodarzi 2009]; 3-[[4-(methylsulfanyl)phenyl]amino]-4-(4-nitrophenyl)-1H-pyrrole-2,5-dione [Goodarzi 2009]; 3-[[4-(methylsulfanyl)phenyl]amino]-4-phenyl-1H-pyrrole-2,5-dione [Goodarzi 2009]; 4,5-diphenyl-1H-pyrazolo[3,4-c]pyridazin-3-amine [Goodarzi 2009]; 4-phenyl-1H-pyrazolo[3,4-b]pyridin-3-amine [Goodarzi 2009]; 5-phenyl-1H-pyrazolo[3,4-b]pyridin-3-amine [Goodarzi 2009]
Inhibitors (-) in Homo sapiens: 5-phenyl-1H-pyrazolo[3,4-c]pyridazin-3-amine [Goodarzi 2009]; 5-phenyl-1H-pyrazolo[3,4-c]pyridin-3-amine [Goodarzi 2009]; 5-phenyl-1H-pyrrolo[2,3-b]pyridin-3-amine [Goodarzi 2009]; 5-phenyl[1,2]oxazolo[5,4-b]pyridin-3-amine [Goodarzi 2009]; N-(1H-pyrazolo[3,4-b]pyridin-3-yl)butanamide [Goodarzi 2009]; N-(4,5-diphenyl-1H-pyrazolo[3,4-c]pyridazin-3-yl)butanamide [Goodarzi 2009]; N-(5,6-diphenyl-1H-pyrazolo[3,4-b]pyridin-3-yl)cyclopropanecarboxamide [Goodarzi 2009]; N-(5-bromo-6-phenyl-1H-pyrazolo[3,4-b]pyridin-3-yl)-4-methylpiperidine-1-carboxamide [Goodarzi 2009]; N-(5-bromo-6-phenyl-1H-pyrazolo[3,4-b]pyridin-3-yl)cyclopropanecarboxamide [Goodarzi 2009]; N-(5-chloro-6-phenyl-1H-pyrazolo[3,4-b]pyridin-3-yl)cyclopropanecarboxamide [Goodarzi 2009]; N-(5-cyano-6-phenyl-1H-pyrazolo[3,4-b]pyridin-3-yl)cyclopropanecarboxamide [Goodarzi 2009]; N-(5-phenyl-1H-indazol-3-yl)butanamide [Goodarzi 2009]; N-(5-phenyl-1H-pyrazolo[3,4-b]pyridin-3-yl)acetamide [Goodarzi 2009]; N-(5-phenyl-1H-pyrazolo[3,4-b]pyridin-3-yl)butanamide [Goodarzi 2009]; N-(5-phenyl-1H-pyrazolo[3,4-b]pyridin-3-yl)cyclopentanecarboxamide [Goodarzi 2009]; N-(5-phenyl-1H-pyrazolo[3,4-b]pyridin-3-yl)methanesulfonamide [Goodarzi 2009]; N-(5-phenyl-1H-pyrazolo[3,4-b]pyridin-3-yl)propanamide [Goodarzi 2009]; N-(5-phenyl-1H-pyrazolo[3,4-c]pyridin-3-yl)butanamide [Goodarzi 2009]; N-(5-phenyl-1H-pyrazolo[4,3-d]pyrimidin-3-yl)butanamide [Goodarzi 2009]; N-(6-phenyl-1H-indazol-3-yl)cyclopropanecarboxamide [Goodarzi 2009]; N-(6-phenyl-1H-pyrazolo[3,4-b]pyridin-3-yl)cyclopropanecarboxamide [Goodarzi 2009]; N-[4-[3-(4-ethylpiperazin-1-yl)propyl]-5-phenyl-1H-pyrazolo[3,4-c]pyridazin-3-yl]butanamide [Goodarzi 2009]; N-[4-[3-(dimethylamino)propyl]-5-phenyl-1H-pyrazolo[3,4-c]pyridazin-3-yl]butanamide [Goodarzi 2009]; N-[4-[3-(morpholin-4-yl)propyl]-5-phenyl-1H-pyrazolo[3,4-c]pyridazin-3-yl]butanamide [Goodarzi 2009]; N-[4-[ethyl(piperidin-1-ylmethyl)amino]-5-phenyl-1H-pyrazolo[3,4-c]pyridazin-3-yl]butanamide [Goodarzi 2009]; N-[4-[methyl(piperidin-1-yl)amino]-5-phenyl-1H-pyrazolo[3,4-c]pyridazin-3-yl]butanamide [Goodarzi 2009]; N-[5-(2,3-difluorophenyl)-1H-pyrazolo[3,4-b]pyridin-3-yl]butanamide [Goodarzi 2009]; N-[5-(2-chlorophenyl)-1H-pyrazolo[3,4-b]pyridin-3-yl]butanamide [Goodarzi 2009]; N-[5-(2-fluorophenyl)-1H-pyrazolo[3,4-b]pyridin-3-yl]butanamide [Goodarzi 2009]; N-[5-(3-fluorophenyl)-1H-pyrazolo[3,4-b]pyridin-3-yl]butanamide [Goodarzi 2009]; N-[5-(4,4,5,5-tetramethyl-1,3,2-dioxaborolan-2-yl)-1H-pyrazolo[3,4-b]pyridin-3-yl]butanamide [Goodarzi 2009]
Inhibitors (-) in Homo sapiens: N-[5-(6,6-difluorocyclohexa-1,3-dien-1-yl)-4-[3-(dimethylamino)propyl]-1H-pyrazolo[3,4-c]pyridazin-3-yl]butanamide [Goodarzi 2009]; N-[5-(biphenyl-4-yl)-1H-pyrazolo[3,4-b]pyridin-3-yl]butanamide [Goodarzi 2009]; N-[5-(naphthalen-1-yl)-1H-pyrazolo[3,4-b]pyridin-3-yl]butanamide [Goodarzi 2009]; N-[5-(naphthalen-2-yl)-1H-pyrazolo[3,4-b]pyridin-3-yl]butanamide [Goodarzi 2009]; N-[5-(pyridin-3-yl)-1H-pyrazolo[3,4-b]pyridin-3-yl]butanamide [Goodarzi 2009]; N-[5-(pyridin-4-yl)-1H-pyrazolo[3,4-b]pyridin-3-yl]butanamide [Goodarzi 2009]; N-[5-bromo-6-(4-hydroxyphenyl)-1H-pyrazolo[3,4-b]pyridin-3-yl]-4-(4-ethylpiperazin-1-yl)butanamide [Goodarzi 2009]; N-[5-bromo-6-(4-hydroxyphenyl)-1H-pyrazolo[3,4-b]pyridin-3-yl]-4-methylpiperidine-1-carboxamide [Goodarzi 2009]; N-[5-bromo-6-(4-hydroxyphenyl)-1H-pyrazolo[3,4-b]pyridin-3-yl]cyclopropanecarboxamide [Goodarzi 2009]; N-[5-bromo-6-(furan-2-yl)-1H-pyrazolo[3,4-b]pyridin-3-yl]cyclopropanecarboxamide [Goodarzi 2009]; N-[5-bromo-6-(tetrahydrothiophen-3-yl)-1H-pyrazolo[3,4-b]pyridin-3-yl]cyclopropanecarboxamide [Goodarzi 2009]; N-[5-bromo-6-(thiophen-2-yl)-1H-pyrazolo[3,4-b]pyridin-3-yl]-2-(4-methylpiperidin-1-yl)acetamide [Goodarzi 2009]; N-[5-bromo-6-(thiophen-2-yl)-1H-pyrazolo[3,4-b]pyridin-3-yl]cyclopropanecarboxamide [Goodarzi 2009]; N-[5-chloro-6-(4-hydroxyphenyl)-1H-pyrazolo[3,4-b]pyridin-3-yl]cyclopropanecarboxamide [Goodarzi 2009]; N-[5-phenyl-4-[3-(pyrrolidin-1-yl)propyl]-1H-pyrazolo[3,4-c]pyridazin-3-yl]butanamide [Goodarzi 2009]; N-[6-(1H-indol-5-yl)-1H-indazol-3-yl]cyclopropanecarboxamide [Goodarzi 2009]; N-[6-(2,5-difluorophenyl)-1H-indazol-3-yl]cyclopropanecarboxamide [Goodarzi 2009]; N-[6-(2-hydroxyphenyl)-1H-pyrazolo[3,4-b]pyridin-3-yl]cyclopropanecarboxamide [Goodarzi 2009]; N-[6-(2-methoxyphenyl)-1H-pyrazolo[3,4-b]pyridin-3-yl]cyclopropanecarboxamide [Goodarzi 2009]; N-[6-(2H-pyrrol-2-yl)-1H-indazol-3-yl]cyclopropanecarboxamide [Goodarzi 2009]; N-[6-(3,4-dihydroxyphenyl)-1H-pyrazolo[3,4-b]pyridin-3-yl]cyclopropanecarboxamide [Goodarzi 2009]; N-[6-(3-bromo-4-hydroxyphenyl)-1H-pyrazolo[3,4-b]pyridin-3-yl]cyclopropanecarboxamide [Goodarzi 2009]; N-[6-(3-chloro-4-hydroxyphenyl)-1H-pyrazolo[3,4-b]pyridin-3-yl]cyclopropanecarboxamide [Goodarzi 2009]; N-[6-(3-fluorophenyl)-1H-indazol-3-yl]cyclopropanecarboxamide [Goodarzi 2009]; N-[6-(3-hydroxyphenyl)-1H-pyrazolo[3,4-b]pyridin-3-yl]cyclopropanecarboxamide [Goodarzi 2009]; N-[6-(3-methoxyphenyl)-1H-pyrazolo[3,4-b]pyridin-3-yl]cyclopropanecarboxamide [Goodarzi 2009]
Inhibitors (-) in Homo sapiens: N-[6-(3-sulfamoylphenyl)-1H-indazol-3-yl]cyclopropanecarboxamide [Goodarzi 2009]; N-[6-(4-hydroxyphenyl)-1H-indazol-3-yl]cyclopropanecarboxamide [Goodarzi 2009]; N-[6-(4-hydroxyphenyl)-1H-pyrazolo[3,4-b]pyridin-3-yl]-4-methylpiperidine-1-carboxamide [Goodarzi 2009]; N-[6-(4-hydroxyphenyl)-1H-pyrazolo[3,4-b]pyridin-3-yl]cyclopropanecarboxamide [Goodarzi 2009]; N-[6-(4-hydroxyphenyl)-5-methyl-1H-pyrazolo[3,4-b]pyridin-3-yl]cyclopropanecarboxamide [Goodarzi 2009]; N-[6-(4-hydroxyphenyl)-5-phenyl-1H-pyrazolo[3,4-b]pyridin-3-yl]cyclopropanecarboxamide [Goodarzi 2009]; N-[6-(4-methoxyphenyl)-1H-pyrazolo[3,4-b]pyridin-3-yl]cyclopropanecarboxamide [Goodarzi 2009]; N-[6-(furan-2-yl)-1H-pyrazolo[3,4-b]pyridin-3-yl]cyclopropanecarboxamide [Goodarzi 2009]; N-[6-(furan-3-yl)-1H-indazol-3-yl]cyclopropanecarboxamide [Goodarzi 2009]; N-[6-(tetrahydrothiophen-3-yl)-1H-pyrazolo[3,4-b]pyridin-3-yl]cyclopropanecarboxamide [Goodarzi 2009]; N-[6-(thiophen-2-yl)-1H-indazol-3-yl]cyclopropanecarboxamide [Goodarzi 2009]; N-[6-(thiophen-2-yl)-1H-pyrazolo[3,4-b]pyridin-3-yl]cyclopropanecarboxamide [Goodarzi 2009]; N-[6-(thiophen-3-yl)-1H-indazol-3-yl]cyclopropanecarboxamide [Goodarzi 2009]; treatment with 1 CFU/cell bacillus Calmette-Guerin increases the phosphorylation of GSK3beta at serine 9 and therefore inhibits the activity to about 40% 1 h after stimulation [Chan 2009]; 1-(cyclopropylmethyl)-3-[4-(5,6-difluoro-1-benzofuran-3-yl)-2,5-dioxo-2,5-dihydro-1H-pyrrol-3-yl]-1H-indole-5-carbonitrile [Kim 2009]; 3-(1-benzofuran-3-yl)-4-(1-methyl-1H-indol-3-yl)-1H-pyrrole-2,5-dione [Kim 2009]; 3-(1-benzofuran-3-yl)-4-(1-methyl-7-phenoxy-1H-indol-3-yl)-1H-pyrrole-2,5-dione [Kim 2009]; 3-(1-benzofuran-3-yl)-4-(5-bromo-1-methyl-1H-indol-3-yl)-1H-pyrrole-2,5-dione [Kim 2009]; 3-(1-benzofuran-3-yl)-4-(5-cyclopropyl-1-methyl-1H-indol-3-yl)-1H-pyrrole-2,5-dione [Kim 2009]; 3-(1-benzofuran-3-yl)-4-(5-fluoro-1-methyl-1H-indol-3-yl)-1H-pyrrole-2,5-dione [Kim 2009]; 3-(1-benzofuran-3-yl)-4-(5-fluoro-1H-indol-3-yl)-1H-pyrrole-2,5-dione [Kim 2009]; 3-(1-benzofuran-3-yl)-4-(5-hydroxy-1H-indol-3-yl)-1H-pyrrole-2,5-dione [Kim 2009]; 3-(1-benzofuran-3-yl)-4-(5-iodo-1-methyl-1H-indol-3-yl)-1H-pyrrole-2,5-dione [Kim 2009]; 3-(1-benzofuran-3-yl)-4-(6-chloro-5-fluoro-1-methyl-1H-indol-3-yl)-1H-pyrrole-2,5-dione [Kim 2009]; 3-(1-benzofuran-3-yl)-4-(6-chloro-5-methoxy-1-methyl-1H-indol-3-yl)-1H-pyrrole-2,5-dione [Kim 2009]; 3-(1-benzofuran-3-yl)-4-(6-hydroxy-1-methyl-1H-indol-3-yl)-1H-pyrrole-2,5-dione [Kim 2009]
Inhibitors (-) in Homo sapiens: 3-(1-benzofuran-3-yl)-4-(6-iodo-5-methoxy-1-methyl-1H-indol-3-yl)-1H-pyrrole-2,5-dione [Kim 2009]; 3-(1-benzofuran-3-yl)-4-(7-hydroxy-1-methyl-1H-indol-3-yl)-1H-pyrrole-2,5-dione [Kim 2009]; 3-(1-benzofuran-3-yl)-4-[1-(3-hydroxypropyl)-5-phenoxy-1H-indol-3-yl]-1H-pyrrole-2,5-dione [Kim 2009]; 3-(1-benzofuran-3-yl)-4-[1-methyl-5-(morpholin-4-yl)-1H-indol-3-yl]-1H-pyrrole-2,5-dione [Kim 2009]; 3-(1-benzofuran-3-yl)-4-[5-(benzyloxy)-1H-indol-3-yl]-1H-pyrrole-2,5-dione [Kim 2009]; 3-(1-benzofuran-3-yl)-4-[5-bromo-1-(3-hydroxypropyl)-1H-indol-3-yl]-1H-pyrrole-2,5-dione [Kim 2009]; 3-(1-benzofuran-3-yl)-4-[6-(benzyloxy)-1-methyl-1H-indol-3-yl]-1H-pyrrole-2,5-dione [Kim 2009]; 3-(1-benzofuran-3-yl)-4-[7-(hydroxymethyl)-1-methyl-1H-indol-3-yl]-1H-pyrrole-2,5-dione [Kim 2009]; 3-(1-benzofuran-3-yl)-4-[7-(methoxymethyl)-1-methyl-1H-indol-3-yl]-1H-pyrrole-2,5-dione [Kim 2009]; 3-(5,6-difluoro-1-benzofuran-3-yl)-4-(1-methyl-1H-benzo[g]indol-3-yl)-1H-pyrrole-2,5-dione [Kim 2009]; 3-(5,7-dibromo-1-methyl-1H-indol-3-yl)-4-(7-methoxy-1-benzofuran-3-yl)-1H-pyrrole-2,5-dione [Kim 2009]; 3-(5-bromo-1-benzofuran-3-yl)-4-(1-methyl-1H-indol-3-yl)-1H-pyrrole-2,5-dione [Kim 2009]; 3-(5-bromo-1-methyl-1H-indol-3-yl)-4-(7-methoxy-1-benzofuran-3-yl)-1H-pyrrole-2,5-dione [Kim 2009]; 3-(5-bromo-1-methyl-1H-indol-3-yl)-4-[6-(4-methoxyphenoxy)-1-benzofuran-3-yl]-1H-pyrrole-2,5-dione [Kim 2009]; 3-(5-bromo-1-methyl-1H-indol-3-yl)-4-[6-(hydroxymethyl)-1-benzofuran-3-yl]-1H-pyrrole-2,5-dione [Kim 2009]; 3-(5-bromo-1-methyl-1H-indol-3-yl)-4-[6-(prop-2-en-1-yloxy)-1-benzofuran-3-yl]-1H-pyrrole-2,5-dione [Kim 2009]; 3-(5-bromo-1-methyl-1H-indol-3-yl)-4-[6-(prop-2-yn-1-yloxy)-1-benzofuran-3-yl]-1H-pyrrole-2,5-dione [Kim 2009]; 3-(5-chloro-1-methyl-1H-indol-3-yl)-4-(5-fluoro-1-benzofuran-3-yl)-1H-pyrrole-2,5-dione [Kim 2009]; 3-(5-fluoro-1-benzofuran-3-yl)-4-(1H-indol-3-yl)-1H-pyrrole-2,5-dione [Kim 2009]; 3-(5-fluoro-1-benzofuran-3-yl)-4-(5-iodo-1-methyl-1H-indol-3-yl)-1H-pyrrole-2,5-dione [Kim 2009]; 3-(5-fluoro-1-benzofuran-3-yl)-4-(6-hydroxy-1-methyl-1H-indol-3-yl)-1H-pyrrole-2,5-dione [Kim 2009]; 3-(5-fluoro-1-methyl-1H-indol-3-yl)-4-(6-hydroxy-1-benzofuran-3-yl)-1H-pyrrole-2,5-dione [Kim 2009]; 3-(5-fluoro-1-methyl-1H-indol-3-yl)-4-[6-(hydroxymethyl)-1-benzofuran-3-yl]-1H-pyrrole-2,5-dione [Kim 2009]; 3-(5-fluoro-1-methyl-1H-indol-3-yl)-4-[6-(methoxymethyl)-1-benzofuran-3-yl]-1H-pyrrole-2,5-dione [Kim 2009]; 3-(5-fluoro-6-iodo-1-methyl-1H-indol-3-yl)-4-(7-methoxy-1-benzofuran-3-yl)-1H-pyrrole-2,5-dione [Kim 2009]
Inhibitors (-) in Homo sapiens: 3-(5H-[1,3]dioxolo[4,5-f]indol-7-yl)-4-(5-fluoro-1-benzofuran-3-yl)-1H-pyrrole-2,5-dione [Kim 2009]; 3-(6-chloro-5-fluoro-1-methyl-1H-indol-3-yl)-4-(6-methoxy-1-benzofuran-3-yl)-1H-pyrrole-2,5-dione [Kim 2009]; 3-(6-chloro-5-fluoro-1-methyl-1H-indol-3-yl)-4-(7-methoxy-1-benzofuran-3-yl)-1H-pyrrole-2,5-dione [Kim 2009]; 3-(6-chloro-5-fluoro-1-methyl-1H-indol-3-yl)-4-[6-(cyclobutylmethoxy)-1-benzofuran-3-yl]-1H-pyrrole-2,5-dione [Kim 2009]; 3-(6-chloro-5-fluoro-1-methyl-1H-indol-3-yl)-4-[6-(cyclopropylmethoxy)-1-benzofuran-3-yl]-1H-pyrrole-2,5-dione [Kim 2009]; 3-(6-chloro-5-fluoro-1-methyl-1H-indol-3-yl)-4-[6-(hydroxymethyl)-1-benzofuran-3-yl]-1H-pyrrole-2,5-dione [Kim 2009]; 3-(7-methoxy-1-benzofuran-3-yl)-4-(1-methyl-1H-indol-3-yl)-1H-pyrrole-2,5-dione [Kim 2009]; 3-(7-methoxy-1-benzofuran-3-yl)-4-[1-methyl-6-(trifluoromethyl)-1H-indol-3-yl]-1H-pyrrole-2,5-dione [Kim 2009]; 3-[4-(6-ethyl-1-benzofuran-3-yl)-2,5-dioxo-2,5-dihydro-1H-pyrrol-3-yl]-1-methyl-1H-indole-5-carbonitrile [Kim 2009]; 3-[5-(cyclopropylethynyl)-1-methyl-1H-indol-3-yl]-4-(5-fluoro-1-benzofuran-3-yl)-1H-pyrrole-2,5-dione [Kim 2009]; 3-[6-(4-chlorophenyl)-5-fluoro-1-methyl-1H-indol-3-yl]-4-(7-methoxy-1-benzofuran-3-yl)-1H-pyrrole-2,5-dione [Kim 2009]; 3-[6-(benzyloxy)-1-methyl-1H-indol-3-yl]-4-(5-fluoro-1-benzofuran-3-yl)-1H-pyrrole-2,5-dione [Kim 2009]; 3-[6-(hydroxymethyl)-1-benzofuran-3-yl]-4-[7-(hydroxymethyl)-1-methyl-1H-indol-3-yl]-1H-pyrrole-2,5-dione [Kim 2009]; 2-amino-N-(2'-(cyclohex-2''-enyl)acetyl)acetimide [Cheenpracha 2009]; 2-amino-N-(2'-(phenyl)acetyl)propanimide [Cheenpracha 2009]; 3-[(5E)-5-methyl-4-oxo-2-hydroxy-5-octenyl]glutarimide [Cheenpracha 2009]; 4-benzyl-2-methyl-1,2,4-thiadiazolidine-3,5-dione [Cheenpracha 2009]; 4-{(2R)-2-[(1R,3R,5S)-3,5-dimethyl-2-oxocyclohexyl]-2-hydroxyethyl}piperidine-2,6-dione [Cheenpracha 2009]; 6-O-methyl-7-O-alpha-L-rhamnopyranosyldaidzein [Cheenpracha 2009]; 7-O-alpha-L-rhamnopyranosyldaidzein [Cheenpracha 2009]; cycloheximide [Cheenpracha 2009]; the crude organic extract of fermentation cultures of Streptomyces sp. strain H7667 inhibits growth of a yeast transformant (with cloned human GSK-3beta) at 37°C, but shows no inhibition at 25°C [Cheenpracha 2009]; naramycin B [Cheenpracha 2009]; disheveled protein [Takahashi-Yanaga 2009]; LiCl (a dose-dependent increase in phosphorylation of GSK-3beta occurs after treatment with LiCl (5-20 mM)) [Deming 2009]; ZM336372 (inhibits GSK-3beta through phosphorylation at Ser9, a dose-dependent increase in phosphorylation of GSK-3beta occurs after treatment with ZM336372 (0.025-0.1 mM)) [Deming 2009]
Inhibitors (-) in Homo sapiens: SRN-003-556 [Jahnke 2009]; lithium [Manceur 2009]; trans-activating transcriptor-eIF2B (acts as a competitive inhibitor of GSK-3) [Manceur 2009]; leptin [Greco 2009]; DMSO (complete inhibition at 0.4% (v/v)) [Thompson 2009]; SB415286 [Thompson 2009]; 3-(1-(2-morpholinoethyl)-1H-indol-3-yl)-4-(1H-pyrrol-3-yl)-1H-pyrrole-2,5-dione [Ye 2013]; 3-(1-(3-(1H-imidazol-1-yl)propyl)-1H-indol-3-yl)-4-(1H-pyrrol-3-yl)-1H-pyrrole-2,5-dione [Ye 2013]; 3-(1-(3-(piperidin-1-yl)propyl)-1H-indol-3-yl)-4-(1H-pyrrol-3-yl)-1H-pyrrole-2,5-dione [Ye 2013]; 3-(1-(3-hydroxypropyl)-1H-indol-3-yl)-4-(1H-pyrrol-3-yl)-1H-pyrrole-2,5-dione [Ye 2013]; 3-(1-(3-morpholinopropyl)-1H-indol-3-yl)-4-(1H-1,2,4-triazol-1-yl)-1H-pyrrole-2,5-dione [Ye 2013]; 3-(1-(3-morpholinopropyl)-1H-indol-3-yl)-4-(1H-pyrrol-3-yl)-1H-pyrrole-2,5-dione [Ye 2013]; 3-(1-(4-morpholinobutyl)-1H-indol-3-yl)-4-(1H-pyrrol-3-yl)-1H-pyrrole-2,5-dione [Ye 2013]; 3-(1-methyl-1H-indol-3-yl)-4-(1H-pyrrol-3-yl)-1H-pyrrole-2,5-dione [Ye 2013]; 3-(1H-imidazol-1-yl)-4-(1-(3-morpholinopropyl)-1H-indol-3-yl)-1H-pyrrole-2,5-dione [Ye 2013]; 3-(1H-indol-3-yl)-4-(1H-pyrrol-3-yl)-1H-pyrrole-2,5-dione [Ye 2013]; 3-(5-methoxy-1-(3-morpholinopropyl)-1H-indol-3-yl)-4-(1H-pyrrol-3-yl)-1H-pyrrole-2,5-dione [Ye 2013]; 3-(6-bromo-1-(3-morpholinopropyl)-1H-indol-3-yl)-4-(1H-pyrrol-3-yl)-1H-pyrrole-2,5-dione [Ye 2013]; 3-(6-chloro-1-(3-morpholinopropyl)-1H-indol-3-yl)-4-(1H-pyrrol-3-yl)-1H-pyrrole-2,5-dione [Ye 2013]; 3-(6-fluoro-1-(3-morpholinopropyl)-1H-indol-3-yl)-4-(1Hpyrrol-3-yl)-1H-pyrrole-2,5-dione [Ye 2013]; 3-(imidazo[1,2-a]pyridin-3-yl)-4-[2-(morpholine-4-carbonyl)-1,2,3,4-tetrahydro[1,4]diazepino[6,7,1-hi]indol-7-yl]-1H-pyrrole-2,5-dione (an imidazo[1,2-a]pyridinylindolylmaleimide) [Ye 2013]; 3-(naphthalen-1-yl)-4-(1H-pyrrol-3-yl)-1H-pyrrole-2,5-dione [Ye 2013]; 3-phenyl-4-(1H-pyrrol-3-yl)-1H-pyrrole-2,5-dione [Ye 2013]; GF 109203X (a benzofuranylindolylmaleimide) [Ye 2013]; design, synthesis, and evaluation of 3-aryl-4-pyrrolyl-maleimides as glycogen synthase kinase-3beta inhibitors. Compounds 3-(1-(3-morpholinopropyl)-1H-indol-3-yl)-4-(1H-pyrrol-3-yl)-1H-pyrrole-2,5-dione, 3-(1-(3-(1H-imidazol-1-yl)propyl)-1H-indol-3-yl)-4-(1H-pyrrol-3-yl)-1H-pyrrole-2,5-dione, 3-(6-fluoro-1-(3-morpholinopropyl)-1H-indol-3-yl)-4-(1Hpyrrol-3-yl)-1H-pyrrole-2,5-dione, 3-(1-(3-hydroxypropyl)-1H-indol-3-yl)-4-(1H-pyrrol-3-yl)-1H-pyrrole-2,5-dione, and 3-(1-methyl-1H-indol-3-yl)-4-(1H-pyrrol-3-yl)-1H-pyrrole-2,5-dione significantly reduce amyloidbeta-induced Tau hyperphosphorylation, showing the inhibition of GSK-3beta at the cellular level. Structure-activity relationships, in silico molecular modeling study, overview [Ye 2013]
Inhibitors (-) in Homo sapiens: Ro 31-8220 (a benzofuranylindolylmaleimide) [Ye 2013]; staurosporine (a benzofuranylindolylmaleimide) [Ye 2013]; SB-415286 [Hanger 2011]; (4-amino-2-((4-chlorophenyl)amino)thiazol-5-yl)(3-nitrophenyl)methanone (enzyme binding structure analysis) [Kumar Dasappa 2013]; 3-[1H-indol-3-yl]-4-[2-[4-methylpiperazin-1-yl]quinazolin-4-yl]-1H-pyrrole-2,5-dione (enzyme binding structure analysis) [Kumar Dasappa 2013]; 4-[1-cyclohexyl-4-[4-fluorophenyl]-1H-imidazol-5-yl]pyrimidin-2-amine (enzyme binding structure analysis) [Kumar Dasappa 2013]; 5-[2-phenylpyrazolo[1,5-a]pyridin-3-yl]-1h-pyrazolo[3,4-c]pyridazin-3-amine (enzyme binding structure analysis) [Kumar Dasappa 2013]; 7-methoxy-1-methyl-9h-betacarboline (enzyme binding structure analysis) [Kumar Dasappa 2013]; inhibitor development using seven different scaffolds, scaffold 3-aminopyrrolidine exhibits high preferential affinity with GSK3beta. Interaction analysis of inhibitor scaffolds with different protein kinases, overview [Kumar Dasappa 2013]; N-[3-cyano-6-[3-[1-piperidinyl]propanoyl]-4,5,6,7-tetrahydrothieno[2,3-c]pyridin-2-yl]1-naphthalenecarboxamide (enzyme binding structure analysis) [Kumar Dasappa 2013]; [3R]-1-[5-methyl-7Hpyrrolo[2,3-d]pyrimidin-4-yl]pyrrolidin-3-amine (enzyme binding structure analysis) [Kumar Dasappa 2013]; CT99021 (inhibition of GSK3 with CT99021 has little effect on the relative level of phosphorylation of Ser199 or Ser404 of human tau, but inhibition of GSK3beta using CT99021 results in dephosphorylation of endogenous c-Jun, Inh-2 and beta-catenin and dramatically increased c-Myc and beta-catenin expression) [Soutar 2010]; activation of EphB2 receptor kinase arrests tau hyperphosphorylation through PI3K-/Akt-mediated GSK-3beta inhibition. EphrinB1/Fc treatment induces tyrosine phosphorylation (activation) of EphB2, while deletion of the tyrosine kinase domain (VM) of EphB2 eliminates the receptor stimulation-induced GSK-3beta inhibition and tau dephosphorylation [Jiang 2015]; 4-(2-amino-5,6,7,8-tetrahydropyrimido[4',5':3,4]cyclohept[1,2-b]indol-11-yl)-2-methyl-3-butyn-2-ol [Bao 2021]; 2-bromo-5-(7H-pyrrolo[2,3-d]pyrimidin-4-ylamino)benzoate [Nozal 2019]; 3-((5-((4-amino-4-methylcyclohexyl)amino)-pyrrolo[2,1-f][1,2,4] triazin-4-yl)amino)-5-bromophenol [Nozal 2019]; 3-[(6,7-dimethoxyquinazolin-4-yl)amino]phenol [Nozal 2019]; (2S)-3-cyclohexyl-2-(9H-purin-6-ylamino)propan-1-ol (ZINC00012956) [Jana 2020]; 1-[3-(6-amino-9H-purin-9-yl)propyl]-3-methylpyridin-2(1H)-one (ZINC91332506) [Jana 2020]
Inhibitors (-) in Homo sapiens: 3-[5-[((4-amino-4-methylpiperidin-1-yl)methyl]pyrrolo[2,1-f][1,2,4]triazin-4-yl]amino)-5-bromophenol [Jana 2020]; 4-[3-hydroxyanilino]-6,7-dimethoxyquinazoline [Jana 2020]; 5,6-dihydroxy-2-(4-hydroxy-3-methoxycyclohexa-1,5-dien-1-yl)-7-methoxy-4H-chromen-4-one (ZINC14644839) [Jana 2020]; methyl 2-bromo-5-(7H-pyrrolo[2,3-d]pyrimidin-4-ylamino)benzoate [Jana 2020]; N-(4-ethoxy-3-fluorobenzyl)-9H-purin-6-amine (ZINC69775110) [Jana 2020]; SB216763 [Cortes-Gomez 2020]; tideglusib (irreversible inhibitor) [Cortes-Gomez 2020]; (5,6-dibromo-1H-indol-3-yl)methanol [Llorach-Pares 2018]; (5,6-dichloro-1H-indol-3-yl)methanol [Llorach-Pares 2018]; (5,6-difluoro-1H-indol-3-yl)methanol [Llorach-Pares 2018]; (5-bromo-6-chloro-1H-indol-3-yl)methanol [Llorach-Pares 2018]; (5-bromo-6-fluoro-1H-indol-3-yl)methanol [Llorach-Pares 2018]; (6-bromo-5-chloro-1H-indol-3-yl)methanol [Llorach-Pares 2018]; (6-bromo-5-fluoro-1H-indol-3-yl)methanol [Llorach-Pares 2018]; 1-(5,6-dibromo-1H-indol-3-yl)methanamine [Llorach-Pares 2018]; 1-(5,6-dibromo-1H-indol-3-yl)propan-2-one [Llorach-Pares 2018]; 1-(5,6-dichloro-1H-indol-3-yl)methanamine [Llorach-Pares 2018]; 1-(5,6-dichloro-1H-indol-3-yl)propan-2-one [Llorach-Pares 2018]; 1-(5,6-difluoro-1H-indol-3-yl)methanamine [Llorach-Pares 2018]; 1-(5,6-difluoro-1H-indol-3-yl)propan-2-one [Llorach-Pares 2018]; 1-(5-bromo-6-chloro-1H-indol-3-yl)methanamine [Llorach-Pares 2018]; 1-(5-bromo-6-chloro-1H-indol-3-yl)propan-2-one [Llorach-Pares 2018]; 1-(5-bromo-6-fluoro-1H-indol-3-yl)methanamine [Llorach-Pares 2018]; 1-(5-bromo-6-fluoro-1H-indol-3-yl)propan-2-one [Llorach-Pares 2018]; 1-(6-bromo-5-chloro-1H-indol-3-yl)methanamine [Llorach-Pares 2018]; 1-(6-bromo-5-chloro-1H-indol-3-yl)propan-2-one [Llorach-Pares 2018]; 1-(6-bromo-5-fluoro-1H-indol-3-yl)methanamine [Llorach-Pares 2018]; 1-(6-bromo-5-fluoro-1H-indol-3-yl)propan-2-one [Llorach-Pares 2018]; 2-(5,6-dibromo-1H-indol-3-yl)-N-methylethanamine [Llorach-Pares 2018]; 2-(5,6-dibromo-1H-indol-3-yl)ethanamine [Llorach-Pares 2018]; 2-(5,6-dichloro-1H-indol-3-yl)-N-methylethanamine [Llorach-Pares 2018]; 2-(5,6-dichloro-1H-indol-3-yl)ethanamine [Llorach-Pares 2018]; 2-(5,6-difluoro-1H-indol-3-yl)-N-methylethanamine [Llorach-Pares 2018]; 2-(5,6-difluoro-1H-indol-3-yl)ethanamine [Llorach-Pares 2018]; 2-(5-bromo-6-chloro-1H-indol-3-yl)-N-methylethanamine [Llorach-Pares 2018]; 2-(5-bromo-6-chloro-1H-indol-3-yl)ethanamine [Llorach-Pares 2018]; 2-(5-bromo-6-fluoro-1H-indol-3-yl)-N-methylethanamine [Llorach-Pares 2018]
Inhibitors (-) in Homo sapiens: 2-(5-bromo-6-fluoro-1H-indol-3-yl)ethanamine [Llorach-Pares 2018]; 2-(6-bromo-5-chloro-1H-indol-3-yl)-N-methylethanamine [Llorach-Pares 2018]; 2-(6-bromo-5-chloro-1H-indol-3-yl)ethanamine [Llorach-Pares 2018]; 2-(6-bromo-5-fluoro-1H-indol-3-yl)-N-methylethanamine [Llorach-Pares 2018]; 2-(6-bromo-5-fluoro-1H-indol-3-yl)ethanamine [Llorach-Pares 2018]; 5,6-dibromo-3-methyl-1H-indole [Llorach-Pares 2018]; 5,6-dibromo-3-phenyl-1H-indole (best inhibitor for glycogen synthetase kinase-3 beta; best inhibitor for glycogen synthetase kinase-3 beta) [Llorach-Pares 2018]; 5,6-dichloro-3-methyl-1H-indole [Llorach-Pares 2018]; 5,6-dichloro-3-phenyl-1H-indole [Llorach-Pares 2018]; 5,6-difluoro-3-methyl-1H-indole [Llorach-Pares 2018]; 5,6-difluoro-3-phenyl-1H-indole [Llorach-Pares 2018]; 5-bromo-6-chloro-3-methyl-1H-indole [Llorach-Pares 2018]; 5-bromo-6-chloro-3-phenyl-1H-indole [Llorach-Pares 2018]; 5-bromo-6-fluoro-3-methyl-1H-indole [Llorach-Pares 2018]; 5-bromo-6-fluoro-3-phenyl-1H-indole [Llorach-Pares 2018]; 6-bromo-5-chloro-3-methyl-1H-indole [Llorach-Pares 2018]; 6-bromo-5-chloro-3-phenyl-1H-indole [Llorach-Pares 2018]; 6-bromo-5-fluoro-3-methyl-1H-indole [Llorach-Pares 2018]; 6-bromo-5-fluoro-3-phenyl-1H-indole [Llorach-Pares 2018]; convolutamine I [Llorach-Pares 2018]; convolutamine J [Llorach-Pares 2018]; kororamide A [Llorach-Pares 2018]; kororamide B [Llorach-Pares 2018]; meridianin F [Llorach-Pares 2018]
IC50 in Homo sapiens: 0.000071 mM for LiCl [Kang 2009]; 0.000467 mM for KRM-191 [Kang 2009]; 0.000539 mM for KRM-296 [Kang 2009]; 0.000548 mM for KRM-189 [Kang 2009]; 0.001012 mM for KRM-192 [Kang 2009]; 0.001863 mM for KRM-195 [Kang 2009]; 0.007149 mM for KRM-7777 [Kang 2009]; 0.0000023 mM for 3-[([5-[1-(4-methoxyphenyl)-1H-benzimidazol-6-yl]-1,3,4-oxadiazol-2-yl]sulfanyl)methyl]benzonitrile (in 25 mM HEPES, pH 7.5, 10 mM magnesium acetate, 1 mM dithiothreitol, and 0.01% bovine serum albumin) [Saitoh 2009]; 0.0000025 mM for 1-(4-methoxyphenyl)-6-(5-[[3-(trifluoromethyl)benzyl]sulfanyl]-1,3,4-oxadiazol-2-yl)-1H-benzimidazole (in 25 mM HEPES, pH 7.5, 10 mM magnesium acetate, 1 mM dithiothreitol, and 0.01% bovine serum albumin) [Saitoh 2009]; 0.0000031 mM for 6-(5-[[4-methoxy-3-(trifluoromethyl)benzyl]sulfanyl]-1,3,4-oxadiazol-2-yl)-1,3-benzothiazole (in 25 mM HEPES, pH 7.5, 10 mM magnesium acetate, 1 mM dithiothreitol, and 0.01% bovine serum albumin) [Saitoh 2009]; 0.0000035 mM for 3-[([5-[3-(4-methoxyphenyl)-1-benzofuran-5-yl]-1,3,4-oxadiazol-2-yl]sulfanyl)methyl]benzonitrile (in 25 mM HEPES, pH 7.5, 10 mM magnesium acetate, 1 mM dithiothreitol, and 0.01% bovine serum albumin) [Saitoh 2009]; 0.0000049 mM for 2-(1-benzofuran-5-yl)-5-[[4-methoxy-3-(trifluoromethyl)benzyl]sulfanyl]-1,3,4-oxadiazole (in 25 mM HEPES, pH 7.5, 10 mM magnesium acetate, 1 mM dithiothreitol, and 0.01% bovine serum albumin) [Saitoh 2009]; 0.0000057 mM for 2-(2,3-dihydro-1-benzofuran-5-yl)-5-[[4-methoxy-3-(trifluoromethyl)benzyl]sulfanyl]-1,3,4-oxadiazole (in 25 mM HEPES, pH 7.5, 10 mM magnesium acetate, 1 mM dithiothreitol, and 0.01% bovine serum albumin) [Saitoh 2009]; 0.0000065 mM for 6-(5-[[4-methoxy-3-(trifluoromethyl)benzyl]sulfanyl]-1,3,4-oxadiazol-2-yl)imidazo[1,2-a]pyridine (in 25 mM HEPES, pH 7.5, 10 mM magnesium acetate, 1 mM dithiothreitol, and 0.01% bovine serum albumin) [Saitoh 2009]; 0.0000086 mM for 1-(4-methoxyphenyl)-6-(5-[[4-methoxy-3-(trifluoromethyl)benzyl]sulfanyl]-1,3,4-oxadiazol-2-yl)-1H-benzimidazole (in 25 mM HEPES, pH 7.5, 10 mM magnesium acetate, 1 mM dithiothreitol, and 0.01% bovine serum albumin) [Saitoh 2009]; 0.0000094 mM for 1-methyl-6-(5-[[3-(trifluoromethyl)benzyl]sulfanyl]-1,3,4-oxadiazol-2-yl)-1H-benzimidazole (in 25 mM HEPES, pH 7.5, 10 mM magnesium acetate, 1 mM dithiothreitol, and 0.01% bovine serum albumin) [Saitoh 2009]; 0.000013 mM for 2-[(3-chloro-4-methoxybenzyl)sulfanyl]-5-(2,3-dihydro-1-benzofuran-5-yl)-1,3,4-oxadiazole (in 25 mM HEPES, pH 7.5, 10 mM magnesium acetate, 1 mM dithiothreitol, and 0.01% bovine serum albumin) [Saitoh 2009]
IC50 in Homo sapiens: 0.000016 mM for 5-(5-[[4-methoxy-3-(trifluoromethyl)benzyl]sulfanyl]-1,3,4-oxadiazol-2-yl)-1H-indazole (in 25 mM HEPES, pH 7.5, 10 mM magnesium acetate, 1 mM dithiothreitol, and 0.01% bovine serum albumin) [Saitoh 2009]; 0.000018 mM for 6-(5-[[4-methoxy-3-(trifluoromethyl)benzyl]sulfanyl]-1,3,4-oxadiazol-2-yl)quinoline (in 25 mM HEPES, pH 7.5, 10 mM magnesium acetate, 1 mM dithiothreitol, and 0.01% bovine serum albumin) [Saitoh 2009]; 0.000025 mM for 2-[3-(4-methoxyphenyl)-1-benzofuran-5-yl]-5-[[4-methoxy-3-(trifluoromethyl)benzyl]sulfanyl]-1,3,4-oxadiazole (in 25 mM HEPES, pH 7.5, 10 mM magnesium acetate, 1 mM dithiothreitol, and 0.01% bovine serum albumin) [Saitoh 2009]; 0.000028 mM for 5-([ [5-(2,3-dihydro-1-benzofuran-5-yl)-1,3,4-oxadiazol-2-yl]sulfanyl]methyl)-2-methoxybenzonitrile (in 25 mM HEPES, pH 7.5, 10 mM magnesium acetate, 1 mM dithiothreitol, and 0.01% bovine serum albumin) [Saitoh 2009]; 0.000044 mM for 2-(2,3-dihydro-1-benzofuran-5-yl)-5-[(3-fluoro-4-methoxybenzyl)sulfanyl]-1,3,4-oxadiazole (in 25 mM HEPES, pH 7.5, 10 mM magnesium acetate, 1 mM dithiothreitol, and 0.01% bovine serum albumin) [Saitoh 2009]; 0.000054 mM for 2-(2,3-dihydro-1-benzofuran-5-yl)-5-[(3-fluorobenzyl)sulfanyl]-1,3,4-oxadiazole (in 25 mM HEPES, pH 7.5, 10 mM magnesium acetate, 1 mM dithiothreitol, and 0.01% bovine serum albumin) [Saitoh 2009]; 0.000065 mM for 2-(1,3-benzodioxol-5-yl)-5-[(3-fluoro-4-methoxybenzyl)sulfanyl]-1,3,4-oxadiazole (in 25 mM HEPES, pH 7.5, 10 mM magnesium acetate, 1 mM dithiothreitol, and 0.01% bovine serum albumin) [Saitoh 2009]; 0.000068 mM for 2-(2,3-dihydro-1-benzofuran-5-yl)-5-[[3-(trifluoromethyl)benzyl]sulfanyl]-1,3,4-oxadiazole (in 25 mM HEPES, pH 7.5, 10 mM magnesium acetate, 1 mM dithiothreitol, and 0.01% bovine serum albumin) [Saitoh 2009]; 0.000084 mM for 2-[3-(4-methoxyphenyl)-1-benzofuran-5-yl]-5-[[3-(trifluoromethyl)benzyl]sulfanyl]-1,3,4-oxadiazole (in 25 mM HEPES, pH 7.5, 10 mM magnesium acetate, 1 mM dithiothreitol, and 0.01% bovine serum albumin) [Saitoh 2009]; 0.000091 mM for 3-([[5-(2,3-dihydro-1-benzofuran-5-yl)-1,3,4-oxadiazol-2-yl]sulfanyl]methyl)benzo-nitrile (in 25 mM HEPES, pH 7.5, 10 mM magnesium acetate, 1 mM dithiothreitol, and 0.01% bovine serum albumin) [Saitoh 2009]; 0.000094 mM for 2-[(2-chlorobenzyl)sulfanyl]-5-(2,3-dihydro-1-benzofuran-5-yl)-1,3,4-oxadiazole (in 25 mM HEPES, pH 7.5, 10 mM magnesium acetate, 1 mM dithiothreitol, and 0.01% bovine serum albumin) [Saitoh 2009]; 0.0002 mM for 2-[(3-chlorobenzyl)sulfanyl]-5-(2,3-dihydro-1-benzofuran-5-yl)-1,3,4-oxadiazole (in 25 mM HEPES, pH 7.5, 10 mM magnesium acetate, 1 mM dithiothreitol, and 0.01% bovine serum albumin) [Saitoh 2009]

Enzyme: EC 2.7.11.26: tau-protein kinase.

References:
[Kang 2009] Kang, N.S.; Lee, G.N.; Kim, C.H.; Bae, M.A.; Kim, I.; Cho, Y.S. Identification of small molecules that inhibit GSK-3beta through virtual screening (2009), Bioorg. Med. Chem. Lett., 19, 533-537.
[Saitoh 2009] Saitoh, M.; Kunitomo, J.; Kimura, E.; Hayase, Y.; Kobayashi, H.; Uchiyama, N.; Kawamoto, T.; Tanaka, T.; Mol, C.D.; Dougan, D.R.; Textor, G.S.; Snell, G.P.; Itoh, F. Design, synthesis and structure-activity relationships of 1,3,4-oxadiazole derivatives as novel inhibitors of glycogen synthase kinase-3beta (2009), Bioorg. Med. Chem., 17, 2017-2029.
[Goodarzi 2009] Goodarzi, M.; Freitas, M.P.; Jensen, R. Feature selection and linear/nonlinear regression methods for the accurate prediction of glycogen synthase kinase-3beta inhibitory activities (2009), J. Chem. Inf. Model., 49, 824-832.
[Chan 2009] Chan, M.M.; Cheung, B.K.; Li, J.C.; Chan, L.L.; Lau, A.S. A role for glycogen synthase kinase-3 in antagonizing mycobacterial immune evasion by negatively regulating IL-10 induction (2009), J. Leukoc. Biol., 86, 283-291.
[Kim 2009] Kim, K.H.; Gaisina, I.; Gallier, F.; Holzle, D.; Blond, S.Y.; Mesecar, A.; Kozikowski, A.P. Use of molecular modeling, docking, and 3D-QSAR studies for the determination of the binding mode of benzofuran-3-yl-(indol-3-yl)maleimides as GSK-3beta inhibitors (2009), J. Mol. Model., 15, 1463-1479.
[Cheenpracha 2009] Cheenpracha, S.; Zhang, H.; Mar, A.M.; Foss, A.P.; Foo, S.H.; Lai, N.S.; Jee, J.M.; Seow, H.F.; Ho, C.C.; Chang, L.C. Yeast glycogen synthase kinase-3beta pathway inhibitors from an organic extract of Streptomyces sp. (2009), J. Nat. Prod., 72, 1520-1523.
[Takahashi-Yanaga 2009] Takahashi-Yanaga, F.; Sasaguri, T. Drug development targeting the glycogen synthase kinase-3beta (GSK-3beta)-mediated signal transduction pathway: Inhibitors of the Wnt/beta-catenin signaling pathway as novel anticancer drugs (2009), J. Pharmacol. Sci., 109, 179-183.
[Deming 2009] Deming, D.; Geiger, P.; Chen, H.; Kunnimalaiyaan, M.; Holen, K. ZM336372 induces apoptosis associated with phosphorylation of GSK-3beta in pancreatic adenocarcinoma cell lines (2009), J. Surg. Res., 161, 28-32.
[Jahnke 2009] Jahnke, H.G.; Rothermel, A.; Sternberger, I.; Mack, T.G.; Kurz, R.G.; Paenke, O.; Striggow, F.; Robitzki, A.A. An impedimetric microelectrode-based array sensor for label-free detection of tau hyperphosphorylation in human cells (2009), Lab Chip, 9, 1422-1428.
[Manceur 2009] Manceur, A.P.; Driscoll, B.D.; Sun, W.; Audet, J. Selective enhancement of the uptake and bioactivity of a TAT-conjugated peptide inhibitor of glycogen synthase kinase-3 (2009), Mol. Ther., 17, 500-507.
[Greco 2009] Greco, S.J.; Sarkar, S.; Casadesus, G.; Zhu, X.; Smith, M.A.; Ashford, J.W.; Johnston, J.M.; Tezapsidis, N. Leptin inhibits glycogen synthase kinase-3beta to prevent tau phosphorylation in neuronal cells (2009), Neurosci. Lett., 455, 191-194.
[Thompson 2009] Thompson, A.J.; Williamson, R.; Schofield, E.; Stephenson, J.; Hanger, D.; Anderton, B. Quantitation of glycogen synthase kinase-3 sensitive proteins in neuronal membrane rafts (2009), Proteomics, 9, 3022-3035.
[Ye 2013] Ye, Q.; Li, M.; Zhou, Y.B.; Cao, J.Y.; Xu, L.; Li, Y.J.; Han, L.; Gao, J.R.; Hu, Y.Z.; Li, J. Design, synthesis, and evaluation of 3-aryl-4-pyrrolyl-maleimides as glycogen synthase kinase-3beta inhibitors (2013), Arch. Pharm., 346, 349-358.
[Hanger 2011] Hanger, D.P.; Noble, W. Functional implications of glycogen synthase kinase-3-mediated tau phosphorylation (2011), Int. J. Alzheimers Dis., 2011, 352805.
[Kumar Dasappa 2013] Kumar Dasappa, J.; Nagendra, H.G. Preferential selectivity of inhibitors with human tau protein kinase gsk3beta elucidates their potential roles for off-target Alzheimers therapy (2013), Int. J. Alzheimers Dis., 2013, 809386.
[Soutar 2010] Soutar, M.P.; Kim, W.Y.; Williamson, R.; Peggie, M.; Hastie, C.J.; McLauchlan, H.; Snider, W.D.; Gordon-Weeks, P.R.; Sutherland, C. Evidence that glycogen synthase kinase-3 isoforms have distinct substrate preference in the brain (2010), J. Neurochem., 115, 974-983.
[Jiang 2015] Jiang, J.; Wang, Z.H.; Qu, M.; Gao, D.; Liu, X.P.; Zhu, L.Q.; Wang, J.Z. Stimulation of EphB2 attenuates tau phosphorylation through PI3K/Akt-mediated inactivation of glycogen synthase kinase-3beta (2015), Sci. Rep., 5, 11765.
[Bao 2021] Bao, C.; Bajrami, B.; Marcotte, D.J.; Chodaparambil, J.V.; Kerns, H.M.; Henderson, J.; Wei, R.; Gao, B.; Dillon, G.M. Mechanisms of regulation and diverse activities of tau-tubulin kinase (TTBK) isoforms (2021), Cell. Mol. Neurobiol., 41, 669-685 .
[Nozal 2019] Nozal, V.; Martinez, A. Tau tubulin kinase 1 (TTBK1), a new player in the fight against neurodegenerative diseases (2019), Eur. J. Med. Chem., 161, 39-47 .
[Jana 2020] Jana, S.; Singh, S.K. Identification of human tau-tubulin kinase 1 inhibitors an integrated e-pharmacophore-based virtual screening and molecular dynamics simulation (2020), J. Biomol. Struct. Dyn., 38, 886-900 .
[Cortes-Gomez 2020] Cortes-Gomez, M.; Llorens-Alvarez, E.; Alom, J.; del Ser, T.; Avila, J.; Saez-Valero, J.; Garcia-Ayllon, M. Tau phosphorylation by glycogen synthase kinase 3beta modulates enzyme acetylcholinesterase expression (2020), J. Neurochem., 157, 2091-2105 .
[Llorach-Pares 2018] Llorach-Pares, L.; Nonell-Canals, A.; Avila, C.; Sanchez-Martinez, M. Kororamides, convolutamines, and indole derivatives as possible tau and dual-specificity kinase inhibitors for Alzheimer's disease A computational study (2018), Mar. Drugs, 16, 386 .